Pathway figure: Chaperone-mediated autophagy (CMA) and macroautophagy
Paper: Genes associated with Parkinson’s disease: regulation of autophagy and beyond. Alexandra Beilina, et al. J Neurochem. ;139(Suppl 1):91-107. PMC5834228, F2

Caption: Chaperone-mediated autophagy (CMA) and macroautophagy. At least two PD genes are thought to play roles in CMA and macroautophagy, shown here integrated into some of the other major vesicular transport systems in cells. α-Synuclein (red) is associated with several lipid structures, but particularly in vesicles coming from the plasma membrane. When bound to a complex of chaperones (mainly Hsc70) and co-chaperones, α-synuclein can be transported to the lysosome and translocated through a pore formed by dimerized LAMP2A and degraded. Recycling vesicles can fuse with endosomes that then mature, a process that includes switches of small GTPases from Rab5 to Rab7. Late endosomes fuse with autophagic vesicles to generate amphisomes, which then also target their contents to the lysosome. The endosomal system is also important in the sorting of proteins to the lysosome; here in blue the protease cathepsin D is shown maturing through the ER and Golgi via binding to mannose-6-phosphate that is recognized by the cation-independent mannose-6-phosphate receptor (CI-M6PR). A portion of CI-M6PR is recycled back to the trans-Golgi network (TGN) via the retromer complex (light blue). Two genes for PD, LRRK2 (shown as a dimeric protein in brown) and VPS35 are involved in different aspects of these mechanisms. LRRK2 can be found in several different vesicular structures from the TGN where it interacts with the PD risk factor protein Rab7L1, through several autophagic vesicles. Current data support the hypothesis that LRRK2 has a general inhibitory effect on autophagy. VPS35 is a direct component of the retromer and is reported to change interactions within the recycling aspect of this pathway. Although the diagram here presents the CMA and macroautophagy pathways as somewhat distinct, in practice they are likely to influence each other. For example, there is some evidence that mutant forms of α-synuclein and LRRK2 both inhibit CMA.
